MNXR201715: reaction in the MetaNetX namespace

Reaction: glutarate (MNXM1021) [side 1] + glycocholate (MNXM1371202) [side 2] = glutarate (MNXM1021) [side 2] + glycocholate (MNXM1371202) [side 1]
Mass and charge balanced. Transport between compartments.
Compounds:
- glutarate (MNXM1021; chebi:30921), C5H6O4, charge -2, SMILES O=C([O-])CCCC(=O)[O-]
- glycocholate (MNXM1371202; chebi:29746), C26H42NO6, charge -1, SMILES C[C@H](CCC(=O)NCC(=O)[O-])[C@H]1CC[C@H]2[C@@H]3[C@H](O)C[C@@H]4C[C@H](O)CC[C@]4(C)[C@H]3C[C@H](O)[C@]12C

The same reaction in each source database:
- Rhea 72351: glycocholate(out) + glutarate(in) = glycocholate(in) + glutarate(out)
